TSSC4
Organism: Homo sapiens
Identifier: Q9Y5U2
Protein name: U5 small nuclear ribonucleoprotein TSSC4

Regulation collected from pathway and interaction resources:
Binding partners, no direction known: SPTAN1 [HPRD, SPIKE; PMID 16169070]; UBA1 [HPRD, SPIKE; PMID 16169070, 16713569]

Intercellular roles and location: intracellular